Pathway figure: Proposed effects of calcitonin and MAP kinase pathways on CD44 expression in androgen-independent prostate cancer
Paper: MAP kinase pathways and calcitonin influence CD44 alternate isoform expression in prostate cancer cells. Eric W Robbins, et al. BMC Cancer. 2008;8:260-260. PMC2551621, Figure 4
Automatic matches of the figure's words to Homo sapiens gene names (unchecked): PRKAR2A, PRKAR2B, MAPK11, MAPK13, CD44, MAP2K2, RAPGEF3, MAPK1, MAPK3, MAPK12, CALCR, PRKAR1B, MAP2K1, PRKACG, PRKAR1A, ATP7A, MAPK14, PRKACA, PRKACB

Caption: Proposed effects of calcitonin and MAP kinase pathways on CD44 expression in androgen-independent prostate cancer. Calcitonin (CT) binds to its receptor (CTR), which is coupled to the Gsα transduction protein. Gsα activity, mediated through cAMP, activates protein kinase A (PKA) [,]. PKA activates the MAPK kinase (MEK)-extracellular regulated kinase (ERK) pathway, that facilitates CD44 transcription. CT also induces splicing of CD44 to include v7-10, dependent on p38 but not on PKA. p38 may be induced by Exchange protein activated by cAMP (Epac). p38 could affect splicing machinery directly, through other downstream effectors, or by causing release of intracellular Ca2+.
